EC 1.1.1.50: 3alpha-hydroxysteroid 3-dehydrogenase (Si-specific) (BRENDA) (part 3 of 9)

Substrates and products (continued):
- androsterone + NAD+ -> androstanedione + NADH + H+ (the rate limiting step is the release of NADH); Comamonas testosteroni [Hwang 2017]
- androsterone + NAD+ -> androstanedione + NADH + H+ (thermodynamic analysis of remote substrate binding energy. The remote non-reacting sites of androsterone may induce a conformational change of the substrate binding loop with an entropic cost for better interaction with the transition state to decrease the enthalpy of activation, significantly increasing catalytic efficiency); Comamonas testosteroni [Hwang 2019]
- androsterone + NAD+ <=> 5alpha-androstan-3,17-dione + NADH + H+ (rate-limiting step in the reaction is the release of NADH); Comamonas testosteroni [Hwang 2013]
- androsterone + NAD+ <=> androstanedione + NADH (the intramolecular proton transfer is a rate-limiting step, with a concomitant releasing of protons to bulk solvent); Comamonas testosteroni [Chang 2007]
- androsterone + NADP+ -> androstane-3,17-dione + NADPH; Homo sapiens [Lin 1997]
- androsterone + NADP+ <=> androstane-3,17-dione + NADPH (isozymes AKR1C2, and AKR1C4); Homo sapiens [Penning 2004]
- benzenedihydrodiol + NADP+ <=> ? (isozymes AKR1C1-AKR1C4); Homo sapiens [Penning 2004]
- benzoylpyridine + NADPH -> ?; Bos taurus [Nanjo 1992]
- beta-muricholic acid + NADH -> ? (low activity); Rattus norvegicus [Sanai 2007]
- camphorquinone + NADPH -> ?; Mus musculus, Bos taurus [Hara 1988, Nanjo 1992]
- chenodeoxycholic acid + NAD(P)+ <=> 7alpha-hydroxy-3-oxo-5beta-cholan-24-oic acid + NAD(P)H; Pseudomonas putida [Adachi 1997]
- chenodeoxycholic acid + NAD(P)+ <=> 7alpha-hydroxy-3-oxo-5beta-cholan-24-oic acid + NAD(P)H (i.e. 3alpha,7alpha-dihydroxy-5beta-cholan-24-oic acid); Pseudomonas putida [Uwajima 1979]
- chenodeoxycholic acid + NAD+ -> 7alpha,12alpha-dihydroxy-5beta-cholan-3-one-24-oic acid + NADH; Pseudomonas sp. [Ueda 2004b]
- chenodeoxycholic acid + NADH -> ?; Rattus norvegicus [Sanai 2007]
- cholate + NAD+ -> 7alpha,12alpha-dihydroxy-5-beta-cholan-3-one-24-oic acid + NADH + H+; Pseudomonas sp. B-0831 [Shiota 2018]
- cholate + NAD+ <=> 7alpha,12alpha-dihydroxy-3-oxo-5beta-cholan-24-oic acid + NADH + H+; Pseudomonas aeruginosa [Chen 2015]
- cholic acid + NAD(P)+ -> 7alpha,12alpha-dihydroxy-3-oxo-5beta-cholan-24-oic acid + NAD(P)H; Eubacterium sp., Eubacterium sp. VPI 12708, Pseudomonas putida [Mallonee 1995, Adachi 1997]
- cholic acid + NAD(P)+ -> 7alpha,12alpha-dihydroxy-3-oxo-5beta-cholan-24-oic acid + NAD(P)H (i.e. 3alpha,7alpha,12alpha-trihydroxy-5beta-cholan-24-oic acid); Pseudomonas putida [Uwajima 1979]
- cholic acid + NAD(P)+ <=> 7alpha,12alpha-dihydroxy-3-oxo-5beta-cholan-24-oic acid + NAD(P)H; Comamonas testosteroni [Maser 2000]
- cholic acid + NAD+ -> 7alpha,12alpha-dihydroxy-5beta-cholan-3-one-24-oic acid + NADH; Pseudomonas sp. [Ueda 2004b]
- cholic acid + NAD+ <=> 3-oxocholic acid + NADH + H+; Eggerthella lenta [MacDonald 1977]
- cholic acid + NADH -> ? (low activity); Rattus norvegicus [Sanai 2007]
- cholic acid + NADPH + H+ <=> ?; Mus musculus [Hara 1988]
- cholic acid + thio-NAD+ -> 7alpha,12alpha-dihydroxy-5beta-cholan-3-one-24-oic acid + thio-NADH; Pseudomonas sp. [Ueda 2004b]
- cyclohexanol + NAD+ -> ? + NADH + H+; Comamonas testosteroni [Hwang 2017, Hwang 2019]
- dehydrocholate + NADH + H+ -> ?; Pseudomonas sp. B-0831 [Shiota 2018]
- dehydrolithocholic acid + NADH + H+ -> ?; Rattus norvegicus [Sanai 2007]
- deoxycholic acid + NAD(P)+ -> 12alpha-hydroxy-3-oxo-5beta-cholan-24-oic acid + NAD(P)H + H+; Pseudomonas putida [Adachi 1997]
- deoxycholic acid + NAD(P)+ -> 12alpha-hydroxy-3-oxo-5beta-cholan-24-oic acid + NAD(P)H + H+ (i.e. 3alpha,12alpha-dihydroxy-5beta-cholan-24-oic acid); Pseudomonas putida, Rattus norvegicus [Uwajima 1979, Ikeda 1984]
- deoxycholic acid + NADH -> ? (low activity); Rattus norvegicus [Sanai 2007]
- deoxycholic acid + NADH <=> 12alpha-hydroxy-3-oxo-5beta-cholan-24-oic acid + NAD+; Comamonas testosteroni, Comamonas testosteroni ATCC 11996 [Yang 2015]
- diacetyl + NADH -> ?; Rattus norvegicus [Sanai 2007]
- estradiol + NAD(P)H -> estrone + NAD(P)+; Homo sapiens, Rattus norvegicus [Biswas 1997]
- etiocholan-3alpha-ol-17-one + NADP+ -> etiocholan-3,17-dione + NADPH; Pseudomonas putida [Uwajima 1979]
- fusidic acid + NAD+ -> 3-oxofusidic acid + NADH (antibiotic steroid substrate); Pseudomonas sp. [Ueda 2004b]
- fusidic acid + NAD+ <=> ?; Comamonas testosteroni [Maser 2000]
- glycochenodeoxycholic acid + NADH -> ?; Rattus norvegicus [Sanai 2007]
- glycocholic acid + NAD+ -> 7alpha,12alpha-dihydroxy-5beta-cholan-3-one-24-oyl-glycine + NADH; Pseudomonas sp. [Ueda 2004b]
- glycolithocholic acid + NADH -> ?; Rattus norvegicus [Sanai 2007]
- glycolithocholic acid + NADP+ -> 3-oxo-glycocholanoic acid + NADPH (i.e. 3alpha-hydroxy-5beta-cholanoyl glycine); Rattus norvegicus, Mus musculus [Ikeda 1984, Hara 1988]
- glycoursodeoxycholic acid + NADH -> ?; Rattus norvegicus [Sanai 2007]
- hydroxybutyrate + NADP+ -> oxobutanoate + NADPH; Bos taurus [Nanjo 1992]
- hyodeoxycholic acid + NADH -> ? (low activity); Rattus norvegicus [Sanai 2007]
- isatin + NADH -> ?; Rattus norvegicus [Sanai 2007]
- lithocholic acid + NAD+ -> 5beta-cholan-3-one-24-oic acid + NADH; Pseudomonas sp. [Ueda 2004b]
- lithocholic acid + NADH -> ?; Rattus norvegicus [Sanai 2007]
- lithocholic acid + NADP+ -> 3-oxo-5beta-cholan-24-oic acid + NADPH (i.e. 3alpha-hydroxy-5beta-cholan-24-oic acid); Pseudomonas putida, Rattus norvegicus [Uwajima 1979, Ikeda 1984]
- menadione + NADPH -> ?; Bos taurus [Nanjo 1992]
- metapyrone + NADH -> ?; Comamonas testosteroni [Maser 2000]
- murocholic acid + NADH -> ? (low activity); Rattus norvegicus [Sanai 2007]
- oxidized 8-acetyl-2,3,5,6-tetrahydro-1H,4H-11-oxa-3a-azabenzo[de]anthracen-10-one + NAD(P)H <=> reduced 8-acetyl-2,3,5,6-tetrahydro-1H,4H-11-oxa-3a-azabenzo[de]anthracen-10-one + NAD(P)+ (synthetic compound with fluorophore core); Homo sapiens, Rattus norvegicus, Comamonas testosteroni [Yee 2004]
- p-nitrobenzaldehyde + NAD(P)H -> p-nitrobenzylalcohol + NAD(P)+; Homo sapiens [Lin 1997]
- p-nitrobenzaldehyde + NAD(P)H <=> p-nitrobenzylalcohol + NAD(P)+; Comamonas testosteroni [Maser 2000]
- p-nitrobenzylalcohol + NAD+ <=> p-nitrobenzaldehyde + NADH; Comamonas testosteroni [Maser 2000]
- pregn-4-en-3,20-dione + NADPH + H+ <=> 3alpha-hydroxypregn-4-en-20-one + NADP+; Homo sapiens [Zhang 2014]
- progesterone + NADH <=> ?; Comamonas testosteroni [Maser 2000]
- progesterone + NADPH -> ?; Rattus norvegicus [Heredia 2003]
- taurocholic acid + NAD(P)+ -> 2[[7alpha,12alpha-dihydroxy-3,24-dioxo-5beta-cholan-24-yl]amino]ethane sulfonic acid + NADPH; Pseudomonas putida [Adachi 1997]
- taurocholic acid + NAD(P)+ -> 2[[7alpha,12alpha-dihydroxy-3,24-dioxo-5beta-cholan-24-yl]amino]ethane sulfonic acid + NADPH (i.e. 3alpha,7alpha,12alpha-trihydroxy-5beta-cholanoyl taurine); Pseudomonas putida [Uwajima 1979]
- taurocholic acid + NAD+ -> 7alpha,12alpha-dihydroxy-5beta-cholan-3-one-24-oyl-taurine + NADH; Pseudomonas sp. [Ueda 2004b]
- taurolithocholic acid + NADH -> ?; Rattus norvegicus [Sanai 2007]
- tauroursodeoxycholic acid + NADH -> ?; Rattus norvegicus [Sanai 2007]
- testosterone + NAD(P)+ -> androstenedione + NAD(P)H + H+; Homo sapiens, Rattus norvegicus [Biswas 1997, Lin 1997]
- testosterone + NAD(P)+ <=> androstenedione + NAD(P)H + H+; Comamonas testosteroni [Maser 2000]
- testosterone + NADH -> ? (low activity); Rattus norvegicus [Sanai 2007]
- testosterone + NADP+ <=> 4-androstene-3,17-dione + NADPH + H+ (isozymes AKR1C1-AKR1C4); Homo sapiens [Penning 2004]
- testosterone + NADPH + H+ -> 4-androstene-3alpha,17beta-diol + NADP+; Ictalurus punctatus [Lou 2002]
- testosterone + NADPH + H+ -> ?; Homo sapiens [Penning 2003]
- testosterone + NADPH + H+ -> ? (residues involved in substrate binding are T24, L54, F118, T226, W227, N306, and Y310); Rattus norvegicus [Penning 2003]
- testosterone + NADPH + H+ -> ? (substrate binding residues are T24, L54, Y55, H117, F118, F129, T226, W227, N306, and Y310); Rattus norvegicus [Heredia 2003]
- tibolone + NADPH + H+ -> 3-hydroxytibolone + NADP+ (i.e. [7alpha,17alpha]-17-hydroxy-7-methyl-19-norpregn-5(10)-en-20-yn-3-one, stereoselctive reaction to the 3alpha-hydroxytibolone product); Homo sapiens [Steckelbroeck 2006]
- tibolone + NADPH + H+ -> 3-hydroxytibolone + NADP+ (i.e. [7alpha,17alpha]-17-hydroxy-7-methyl-19-norpregn-5(10)-en-20-yn-3-one, stereoselective reaction to the 3alpha-hydroxytibolone product); Homo sapiens [Steckelbroeck 2006]
- tibolone + NADPH + H+ <=> 3alpha-hydroxytibolone + NADP+ (isozyme AKR1C4 acts predominantly 3alpha-specific, isozyme AKR1C3 performs both 3alpha- and 3beta-reduction, tibolone is [7alpha,17alpha]-17-hydroxy-7-methyl-19-nor-pregn-5(10)-en-20-yn-3-one, or livial, a DELTA5(10)-ene-ketosteroid and a hormone replacement therapeutic used in the treatment of climacteric complaints and the prevention of osteoporosis, binding mode); Homo sapiens [Steckelbroeck 2004b]
- tibolone + NADPH + H+ <=> 3beta-hydroxytibolone + NADP+ (isozyme AKR1C1 is stereospecific forming exclusively the beta-isomer, isozyme AKR1C2 is 3beta-specific with substrate tibolone, isozyme AKR1C3 performs both 3alpha- and 3 beta-reduction, tibolbone is [7alpha,17alpha]-17-hydroxy-7-methyl-19-nor-pregn-5(10)-en-20-yn-3-one, or livial, a DELTA5(10)-ene-ketosteroid and a hormone replacement therapeutic used in the treatment of climacteric complaints and the prevention of osteoporosis); Homo sapiens [Steckelbroeck 2004b]
- ursodeoxycholate + NAD+ <=> 7beta-hydroxy-3-oxo-5beta-cholan-24-oic acid + NADH; Pseudomonas putida [Adachi 1997]
- ursodeoxycholic acid + NAD+ -> 7alpha,12alpha-dihydroxy-5beta-cholan-3-one-24-oic acid + NADH; Pseudomonas sp. [Ueda 2004b]
- ursodeoxycholic acid + NADH -> ?; Rattus norvegicus [Sanai 2007]

Cofactors:
- cofactor specificity with different substrates; Pseudomonas sp. [Ueda 2004b]
- cytosolic and microsomal enzymes have different cofactor preferences: cytosolic enzymes prefer NADP+/NADPH, microsomal prefer NAD+/NADH; Homo sapiens [Chetyrkin 2001]
- kinetic model involving cofactor-enzyme complex formation kinetics; Pseudomonas sp. [Ueda 2004a]
- see also EC 1.1.1.213 for enzymes catalyzing the same reaction but with A-specificity concerning the cofactor, all enzymes without information of stereospecificity for cofactors are included in EC 1.1.1.50, but some of those may in fact belong to EC 1.1.1.213; Pseudomonas putida [Uwajima 1979]
- 3-acetylpyridine adenine dinucleotide (i.e. APAD+, 42% of the activity with NAD+ when cholic acid is utilized as substrate); Pseudomonas sp. [Ueda 2004b]
- NAD(P)+; Homo sapiens, Rattus norvegicus, Comamonas testosteroni, Mus musculus [Yee 2004, Meyer 2008, Hidai 2009]
- NAD(P)H; Homo sapiens, Rattus norvegicus, Comamonas testosteroni [Yee 2004, Meyer 2008]
- NAD(P)H (1000fold lower activity with NADH compared to NADPH); Rattus norvegicus [Papari-Zareei 2006]
- NAD(P)H (cofactor binding structure, overview); Pseudomonas sp. [Nakamura 2006]
- NAD+; Eubacterium sp., Digitalis purpurea, Pseudomonas sp., Homo sapiens, Comamonas testosteroni, Pseudomonas aeruginosa [Mallonee 1995, Seitz 1994, Ueda 2004a, Steckelbroeck 2004a, Steckelbroeck 2004b, Hwang 2005, Okochi 2006, Chang 2007, Chang 2009, Yang 2015, Hwang 2013, Chen 2015]
- NAD+ (best cofactor, preferably utilized with substrate cholic acid); Pseudomonas sp. [Ueda 2004b]
- NAD+ (oxidation utilizing NAD+ as a cofactor is the preferred reaction in vitro); Homo sapiens [Rizner 2003]
- NAD+ (preference for); Homo sapiens [Chetyrkin 2001]
- NAD+ (preferred by AKR1C17, dependent on, residues Gln270 and Glu276 are important for cofactor specificity, overview); Rattus norvegicus [Sanai 2007]
- NAD+ (specific, enzyme does not use NADP+); Pseudomonas putida [Adachi 1997]
- NADH; Comamonas testosteroni, Pseudomonas sp., Homo sapiens, Rattus norvegicus, Pseudomonas aeruginosa [Maser 2000, Ueda 2004a, Rizner 2003, Steckelbroeck 2004b, Hwang 2005, Kataoka 2006, Okochi 2006, Sanai 2007, Chang 2007, Chang 2010, Yang 2015, Hwang 2013, Chen 2015]
- NADH (NADH association to enzyme involves a bimolecular binding step and isomerization. The binding of NADH into a hydrophobic pocket in the active site restricts its motion and shields the fluorescence quenching from solvent); Comamonas testosteroni [Chang 2009]
- NADH (cytosolic 5beta-dihydroprogesterone 3alpha-hydroxysteroid oxidoreductase activity); Digitalis purpurea [Seitz 1994]
- NADH (plasma membrane NADH-linked 5alpha-dihydroprogesterone 3alpha-hydroxysteroid oxidoreductase activity); Rattus norvegicus [Li 1997, Krause 1980, Karavolas 1993, Bertics 1984]
- NADH (preference for); Homo sapiens [Chetyrkin 2001]
- NADP+; Eubacterium sp., Homo sapiens, Bos taurus, Rattus norvegicus [Mallonee 1995, Lin 1997, Nanjo 1992, Rizner 2003, Steckelbroeck 2004a, Gao 2002, Steckelbroeck 2004b, Jin 2006, Zhang 2016, Yunes 2015]
- NADP+ (binding and release mechanism); Homo sapiens, Rattus norvegicus [Jin 2003]
- NADP+ (binding structure and mechanism, overview); Homo sapiens [Zhang 2014]
- NADP+ (binding to isozyme AKR1C2, mechanism and structure); Homo sapiens [Penning 2003]
- NADP+ (loose association of the NADP(H) is followed by two conformational changes, which increases cofactor affinity by 86fold); Rattus norvegicus [Cooper 2007]
- NADP+ (preferred by AKR1C9, dependent on, residues Gln270 and Glu276 are important for cofactor specificity, overview); Rattus norvegicus [Sanai 2007]
- NADPH; Homo sapiens, Bos taurus, Digitalis lanata, Rattus norvegicus, Ictalurus punctatus [Lin 1997, Nanjo 1992, Stuhlemmer 1996, Trauger 2002, Usami 2002, Heredia 2003, Rizner 2003, Gao 2002, Lou 2002, Steckelbroeck 2004b, Steckelbroeck 2006, Yee 2006, Sanai 2007, Uwai 2008, Zhang 2014, Zhang 2016, Yunes 2015]
- NADPH (NADPH-linked microsomal 5beta-dihydroprogesterone 3alpha-hydroxysteroid oxidoreductase shows very low activity only with NADPH); Digitalis purpurea [Seitz 1994]
- NADPH (binding and release mechanism); Homo sapiens, Rattus norvegicus [Jin 2003]
- NADPH (cytosolic NADPH-linked 5alpha-dihydroprogesterone 3alpha-hydroxysteroid oxidoreductase activity); Rattus norvegicus [Li 1997, Krause 1980, Karavolas 1993, Bertics 1984]
- NADPH (dependent on); Homo sapiens [Steckelbroeck 2004a]
- NADPH (loose association of the NADP(H) is followed by two conformational changes, which increases cofactor affinity by 86fold); Rattus norvegicus [Cooper 2007]
- NADPH (preference for); Rattus norvegicus, Homo sapiens, Gallus gallus [Campbell 1990, Iyer 1992, Stolz 1987, Morikawa 1990]
- NADPH comparison of NADPH with deuterium-substituted NADPD, overview; Homo sapiens [Jin 2006]
- nicotinamide hypoxanthine dinucleotide (i.e. deamino-NAD+, 36% of the activity with NAD+ when cholic acid is utilized as substrate); Pseudomonas sp. [Ueda 2004b]
- thio-NAD+; Pseudomonas sp. [Ueda 2004a]
- thio-NAD+ (47% of the activity with NAD+ when cholic acid is utilized as substrate, preferably utilized with substrate fusidic acid); Pseudomonas sp. [Ueda 2004b]

Metals and ions:
- no effect by 0.5 mM of Mg2+, Ni2+, and Al3+; Pseudomonas aeruginosa [Chen 2015]
- Fe3+ (activates); Pseudomonas aeruginosa [Chen 2015]
- K+ (activates); Pseudomonas aeruginosa [Chen 2015]
- Mn2+ (activates); Pseudomonas aeruginosa [Chen 2015]
- Na+ (activates); Pseudomonas aeruginosa [Chen 2015]
- Zn2+ (activates 1.75fold at 0.5 mM); Pseudomonas aeruginosa [Chen 2015]

Activators (+):
- no in vitro activation by paroxetine, sertraline, norfluoxetine, carbamazepine, clozapine, flurbiprofen, and sulfobromophthalein at a concentration up to 0.05 mM; Homo sapiens [Trauger 2002]
- poor activation by 1-butyl-3-methylimidazolium trifluoromethanesulfonate and 1-butyl-3-methylimidazolium tetrafluoroborate; Comamonas testosteroni [Okochi 2006]
- the expression of 3alpha-HSD/CR is induced by 0.5 mM testosterone; Comamonas testosteroni [Xiong 2009a]
- treatment with 0.002 mM T0901317 induces about 2fold AKR1C4 mRNA expression, liver X receptor alpha mediates transcriptional activation of the AKR1C4 gene, leading to increased AKR1C4 protein expression; Homo sapiens [Stayrook 2008]
- 1-butyl-3-methylimidazolium L-lactate (activates the enzyme as 5% co-solvent in Tris-HCl buffer, overview); Comamonas testosteroni [Okochi 2006]
- 1-butyl-3-methylimidazolium L-lactate (enhanced activity of 3alpha-hydroxysteroid dehydrogenase by addition of the co-solvent to 50 mM Tris-HCl buffer in aqueous phase of biphasic systems for reductive production of steroids. In a coupled-enzyme system comprising HSDH and formate dehydrogenase, a twofold increase in production rate of androsterone is obtained when utilizing 1-butyl-3-methylimidazolium L-lactate with NADH regeneration, overview); Comamonas testosteroni [Okochi 2006]
- 1-ethyl-3-methylimidazolium trifluoromethanesulfonate (addition of the co-solvent leads to slightly enhanced enzyme activity n an aqueous-organic solvent system with Tris-HCl buffer, overview); Comamonas testosteroni [Okochi 2006]
- fluoxetine (activates allopregnanolone formation in vivo, not in vitro at a concentration up to 0.05 mM, therefore in vivo activation is probably not realized by enzyme activation but a different mechanism); Homo sapiens [Trauger 2002]

References:
[MacDonald 1977] MacDonald, I.A.; Mahony, D.E.; Jellet, J.F.; Meier, C.E. NAD-dependent 3alpha- and 12alpha-hydroxysteroid dehydrogenase activities from Eubacterium lentum ATCC no. 25559 (1977), Biochim. Biophys. Acta, 489, 466-476.
[Mallonee 1995] Mallonee, D.H.; Lijewski, M.A.; Hylemon, P.B. Expression in Escherichia coli and characterization of a bile acid-inducible 3alpha-hydroxysteroid dehydrogenase from Eubacterium sp. strain VPI 12708 (1995), Curr. Microbiol., 30, 259-263.
[Uwajima 1979] Uwajima, T.; Terada, O. Properties of crystalline 3alpha-hydroxysteroid dehydrogenase from Pseudomonas putida (1979), Agric. Biol. Chem., 43, 1521-1528.
[Ikeda 1984] Ikeda, M.; Hattori, H.; Ikeda, N.; Hayakawa, S.; Ohmori, S. Purification and characterization of the multiple forms of 3alpha-hydroxysteroid dehydrogenase in rat liver cytosol (1984), Hoppe-Seyler's Z. Physiol. Chem., 365, 377-391.
[Hara 1988] Hara, A.; Inoue, Y.; Nakagawa, M.; Naganeo, F.; Sawada, H. Purification and characterization of NADP+-dependent 3alpha-hydroxysteroid dehydrogenase from mouse liver cytosol (1988), J. Biochem., 103, 1027-1034.
[Biswas 1997] Biswas, M.G.; Russel, D.W. Expression cloning and characterization of oxidative 17beta- and 3alpha-hydroxysteroid dehydrogenase from rat and human prostate (1997), J. Biol. Chem., 272, 15959-15966.
[Chetyrkin 2001] Chetyrkin, S.V.; Belyaeva, O.V.; Gough, W.H.; Kedishvili, N.Y. Characterization of a novel type of human microsomal 3alpha-hydroxysteroid dehydrogenase (2001), J. Biol. Chem., 276, 22278-22286.
[Campbell 1990] Campbell, J.S.; Karavolas, H.J. Purification of the NADPH:5alpha-dihydroxyprogesterone 3alpha-hydroxysteroid oxidoreductase from female rat pituitary cytosol (1990), J. Steroid Biochem. Mol. Biol., 37, 215-222.
[Iyer 1992] Iyer, R.B.; Binstock, J.M.; Schwartz, I.S.; Gordon, G.G.; Weinstein, B.I.; Southern, A.L. Purification and properties of human hepatic 3alpha-hydroxysteroid dehydrogenase (1992), J. Steroid Biochem. Mol. Biol., 43, 343-349.
[Maser 2000] Maser, E.; Mobus, E.; Xiong, G. Functional expression, purification, and characterization of 3alpha-hydroxysteroid dehydrogenase/Carbonyl reductase from Comamonas testosteroni (2000), Biochem. Biophys. Res. Commun., 272, 622-628.
[Lin 1997] Lin, H.K.; Jez, J.M.; Schlegel, B.P.; Peehl, D.M.; Pachter, J.A.; Penning, T.M. Expression and characterization of recombinant type 2: 3alpha-hydroxysteroid dehydrogenase (HSD) from human prostate: demonstration of bifunctional 3alpha/17beta-HSD activity and cellular distribution (1997), Mol. Endocrinol., 11, 1971-1984.
[Adachi 1997] Adachi, O.; Toyama, H.; Matsushita, K. Purification and properties of 3alpha-hydroxysteroid dehydrogenase from Pseudomonas putida (1997), Biosci. Biotechnol. Biochem., 61, 131-137.
[Nanjo 1992] Nanjo, H.; Terada, T.; Umemura, T.; Nishinaka, T.; Mizoguchi, T.; Nishihara, T. Characterization of bovine liver cytosolic 3alpha-hydroxysteroid dehydrogenase and its aldo-keto reductase activity (1992), Int. J. Biochem., 24, 815-820.
[Stolz 1987] Stolz, A.; Takikawa, H.; Sugiyama, Y.; Kuhlenkamp, J.; Kaplowitz, N. 3alpha-hydroxysteroid dehydrogenase activity of the Y'bile acid binders in rat liver cytosol. Identification, kinetics, and physiologic significance (1987), J. Clin. Invest., 79, 427-434.
[Li 1997] Li, X.; Bertics, P.J.; Karavolas, H.J. Regional distribution of cytosolic and particulate 5alpha-dihydroprogesterone 3alpha-hydroxysteroid oxidoreductases in female rat brain (1997), J. Steroid Biochem. Mol. Biol., 60, 311-318.
[Krause 1980] Krause, J.E.; Karavolas, H.J. Subcellular location of hypothalamic progesterone metabolizing enzymes and evidence for distinct NADH- and NADPH-linked 3alpha-hydroxysteroid oxidoreductase activities (1980), J. Steroid Biochem., 13, 271-280.
[Karavolas 1993] Karavolas, H.J.; Hodges, D.R. Changes in pituitary, hypothalamic and brain progestin-metabolizing enzyme activities during lactation (1993), J. Steroid Biochem. Mol. Biol., 44, 299-303.
[Seitz 1994] Seitz, H.U.; Gaertner, D.E. Enzymes in cardenolide-accumulating shoot cultures of Digitalis purpurea (1994), Plant Cell Tissue Organ Cult., 38, 337-344.
[Bertics 1984] Bertics, P.J.; Edman, C.F.; Karavolas, H.J. Potent inhibition of the hypothalamic progesterone 5alpha-reductase by a 5alpha-dihydroprogesterone analog (1984), J. Biol. Chem., 259, 107-111.
[Stuhlemmer 1996] Stuhlemmer, U.; Kreis, W. Cardenolide formation and activity of pregnane-modifying enzymes in cell suspension cultures, shoot cultures and leaves of Digitalis lanata (1996), Plant Physiol. Biochem., 34, 85-91.
[Morikawa 1990] Morikawa, T.; Tamaoki, B. Purification and characterization of 3alpha-hydroxysteroid dehydrogenase from chicken hepatic cytosol (1990), J. Steroid Biochem. Mol. Biol., 37, 569-574.
[Ueda 2004a] Ueda, S.; Oda, M.; Imamura, S.; Ohnishi, M. Kinetic study of the enzymatic cycling reaction conducted with 3alpha-hydroxysteroid dehydrogenase in the presence of excessive thio-NAD+ and NADH (2004), Anal. Biochem., 332, 84-89.
[Trauger 2002] Trauger, J.W.; Jiang, A.; Stearns, B.A.; LoGrasso, P.V. Kinetics of allopregnanolone formation catalyzed by human 3alpha-hydroxysteroid dehydrogenase type III (AKR1C2) (2002), Biochemistry, 41, 13451-13459.
[Usami 2002] Usami, N.; Yamamoto, T.; Shintani, S.; Ishikura, S.; Higaki, Y.; Katagiri, Y.; Hara, A. Substrate specificity of human 3(20)alpha-hydroxysteroid dehydrogenase for neurosteroids and its inhibition by benzodiazepines (2002), Biol. Pharm. Bull., 25, 441-445.
[Jin 2003] Jin, Y.; Cooper, W.C.; Penning, T.M. Examination of the differences in structure-function of human and rat 3alpha-hydroxysteroid dehydrogenase (2003), Chem. Biol. Interact., 143-144, 383-392.
[Heredia 2003] Heredia, V.V.; Kruger, R.G.; Penning, T.M. Steroid-binding site residues dictate optimal substrate positioning in rat 3alpha-hydroxysteroid dehydrogenase (3alpha-HSD or AKR1C9) (2003), Chem. Biol. Interact., 143-144, 393-400.
[Rizner 2003] Rizner, T.L.; Lin, H.K.; Peehl, D.M.; Steckelbroeck, S.; Bauman, D.R.; Penning, T.M. Human type 3 3alpha-hydroxysteroid dehydrogenase (aldo-keto reductase 1C2) and androgen metabolism in prostate cells (2003), Endocrinology, 144, 2922-2932.
[Yee 2004] Yee, D.J.; Balsanek, V.; Sames, D. New tools for molecular imaging of redox metabolism: development of a fluorogenic probe for 3a-hydroxysteroid dehydrogenases (2004), J. Am. Chem. Soc., 126, 2282-2283.
[Steckelbroeck 2004a] Steckelbroeck, S.; Jin, Y.; Gopishetty, S.; Oyesanmi, B.; Penning, T.M. Human cytosolic 3alpha-hydroxysteroid dehydrogenases of the aldo-keto reductase superfamily display significant 3beta-hydroxysteroid dehydrogenase activity: implications for steroid hormone metabolism and action (2004), J. Biol. Chem., 279, 10784-10795.
[Ueda 2004b] Ueda, S.; Oda, M.; Imamura, S.; Ohnishi, M. Steady-state kinetic properties of 3alpha-hydroxysteroid dehydrogenase from Pseudomonas sp. B-0831: Steroid substrate specificity and nucleotide cofactor dependency (2004), J. Biol. Macromol., 4, 23-28.
[Gao 2002] Gao, C.Q.; Dhooge, W.S.; Kaufman, J.M.; Weyne, J.J.; Eechaute, W.P. Hypothalamic 5alpha-reductase and 3alpha-oxidoreductase activity in the male rat (2002), J. Steroid Biochem. Mol. Biol., 80, 91-98.
[Lou 2002] Lou, Z.; Johnson, J.V.; James, M.O. Intestinal and hepatic microsomal metabolism of testosterone and progesterone by a 3alpha-hydroxysteroid dehydrogenase to the 3alpha-hydroxy derivatives in the channel catfish, Ictalurus punctatus (2002), J. Steroid Biochem. Mol. Biol., 82, 413-424.
[Penning 2003] Penning, T.M.; Jin, Y.; Heredia, V.V.; Lewis, M. Structure-function relationships in 3alpha-hydroxysteroid dehydrogenases: a comparison of the rat and human isoforms (2003), J. Steroid Biochem. Mol. Biol., 85, 247-255.
[Penning 2004] Penning, T.M.; Jin, Y.; Steckelbroeck, S.; Lanisnik Rizner, T.; Lewis, M. Structure-function of human 3alpha-hydroxysteroid dehydrogenases: genes and proteins (2004), Mol. Cell. Endocrinol., 215, 63-72.
[Steckelbroeck 2004b] Steckelbroeck, S.; Jin, Y.; Oyesanmi, B.; Kloosterboer, H.J.; Penning, T.M. Tibolone is metabolized by the 3alpha/3beta-hydroxysteroid dehydrogenase activities of the four human isozymes of the aldo-keto reductase 1C subfamily: Inversion of stereospecificity with a DELTA5(10)-3-ketosteroid (2004), Mol. Pharmacol., 66, 1702-1711.
[Hwang 2005] Hwang, C.; Chang, Y.; Hsu, C.; Hsu, H.; Li, C.; Pon, H. Mechanistic roles of Ser-114, Tyr-155, and Lys-159 in 3alpha-hydroxysteroid dehydrogenase/carbonyl reductase from Comamonas testosteroni (2005), J. Biol. Chem., 280, 3522-3528.
[Kataoka 2006] Kataoka, S.; Nakamura, S.; Ohkubo, T.; Ueda, S.; Uchiyama, S.; Kobayashi, Y.; Oda, M. Crystallization and preliminary X-ray analysis of the complex of NADH and 3alpha-hydroxysteroid dehydrogenase from Pseudomonas sp. B-0831 (2006), Acta Crystallogr. Sect. F, 62, 569-571.
[Jin 2006] Jin, Y.; Penning, T.M. Multiple steps determine the overall rate of the reduction of 5alpha-dihydrotestosterone catalyzed by human type 3 3alpha-hydroxysteroid dehydrogenase: implications for the elimination of androgens (2006), Biochemistry, 45, 13054-13063.
[Papari-Zareei 2006] Papari-Zareei, M.; Brandmaier, A.; Auchus, R.J. Arginine 276 controls the directional preference of AKR1C9 (rat liver 3alpha-hydroxysteroid dehydrogenase) in human embryonic kidney 293 cells (2006), Endocrinology, 147, 1591-1597.
[Nakamura 2006] Nakamura, S.; Oda, M.; Kataoka, S.; Ueda, S.; Uchiyama, S.; Yoshida, T.; Kobayashi, Y.; Ohkubo, T. Apo- and holo-structures of 3alpha-hydroxysteroid dehydrogenase from Pseudomonas sp. B-0831. Loop-helix transition induced by coenzyme binding (2006), J. Biol. Chem., 281, 31876-31884.
[Okochi 2006] Okochi, M.; Nakagawa, I.; Kobayashi, T.; Hayashi, S.; Furusaki, S.; Honda, H. Enhanced activity of 3alpha-hydroxysteroid dehydrogenase by addition of the co-solvent 1-butyl-3-methylimidazolium (l)-lactate in aqueous phase of biphasic systems for reductive production of steroids (2006), J. Biotechnol., 128, 376-382.
[Steckelbroeck 2006] Steckelbroeck, S.; Oyesanmi, B.; Jin, Y.; Lee, S.H.; Kloosterboer, H.J.; Penning, T.M. Tibolone metabolism in human liver is catalyzed by 3alpha/3beta-hydroxysteroid dehydrogenase activities of the four isoforms of the aldo-keto reductase (AKR)1C subfamily (2006), J. Pharmacol. Exp. Ther., 316, 1300-1309.
[Yee 2006] Yee, D.J.; Balsanek, V.; Bauman, D.R.; Penning, T.M.; Sames, D. Fluorogenic metabolic probes for direct activity readout of redox enzymes: Selective measurement of human AKR1C2 in living cells (2006), Proc. Natl. Acad. Sci. USA, 103, 13304-13309.
[Sanai 2007] Sanai, M.; Endo, S.; Matsunaga, T.; Ishikura, S.; Tajima, K.; El-Kabbani, O.; Hara, A. Rat NAD+-dependent 3alpha-hydroxysteroid dehydrogenase (AKR1C17): a member of the aldo-keto reductase family highly expressed in kidney cytosol (2007), Arch. Biochem. Biophys., 464, 122-129.
[Uwai 2008] Uwai, K.; Konno, N.; Yasuta, Y.; Takeshita, M. Electronic effects of para-substitution on acetophenones in the reaction of rat liver 3alpha-hydroxysteroid dehydrogenase (2008), Bioorg. Med. Chem., 16, 1084-1089.
[Cooper 2007] Cooper, W.C.; Jin, Y.; Penning, T.M. Elucidation of a complete kinetic mechanism for a mammalian hydroxysteroid dehydrogenase (HSD) and identification of all enzyme forms on the reaction coordinate: the example of rat liver 3alpha-HSD (AKR1C9) (2007), J. Biol. Chem., 282, 33484-33493.
[Chang 2007] Chang, Y.H.; Chuang, L.Y.; Hwang, C.C. Mechanism of proton transfer in the 3alpha-hydroxysteroid dehydrogenase/carbonyl reductase from Comamonas testosteroni (2007), J. Biol. Chem., 282, 34306-34314.
[Stayrook 2008] Stayrook, K.R.; Rogers, P.M.; Savkur, R.S.; Wang, Y.; Su, C.; Varga, G.; Bu, X.; Wei, T.; Nagpal, S.; Liu, X.S.; Burris, T.P. Regulation of human 3 alpha-hydroxysteroid dehydrogenase (AKR1C4) expression by the liver X receptor alpha (2008), Mol. Pharmacol., 73, 607-612.
[Meyer 2008] Meyer, L.; Venard, C.; Schaeffer, V.; Patte-Mensah, C.; Mensah-Nyagan, A.G. The biological activity of 3alpha-hydroxysteroid oxido-reductase in the spinal cord regulates thermal and mechanical pain thresholds after sciatic nerve injury (2008), Neurobiol. Dis., 30, 30-41.
[Chang 2009] Chang, Y.H.; Huang, T.J.; Chuang, L.Y.; Hwang, C.C. Role of S114 in the NADH-induced conformational change and catalysis of 3alpha-hydroxysteroid dehydrogenase/carbonyl reductase from Comamonas testosteroni (2009), Biochim. Biophys. Acta, 1794, 1459-1466.
[Hidai 2009] Hidai, C.; Kitano, H.; Kokubun, S. The Del1 deposition domain can immobilize 3alpha-hydroxysteroid dehydrogenase in the extracellular matrix without interfering with enzymatic activity (2009), Bioprocess Biosyst. Eng., 32, 569-573.
[Xiong 2009a] Xiong, G.; Draus, E.; Luo, Y.; Maser, E. 3alpha-Hydroxysteroid dehydrogenase/carbonyl reductase as a tool for isolation and characterization of a new marine steroid degrading bacterial strain (2009), Chem. Biol. Interact., 178, 206-210.
[Chang 2010] Chang, Y.H.; Wang, C.Z.; Chiu, C.C.; Chuang, L.Y.; Hwang, C.C. Contributions of active site residues to cofactor binding and catalysis of 3alpha-hydroxysteroid dehydrogenase/carbonyl reductase (2010), Biochim. Biophys. Acta, 1804, 235-241.
[Zhang 2014] Zhang, B.; Zhu, D.; Hu, X.; Zhou, M.; Shang, P.; Lin, S. Human 3-alpha hydroxysteroid dehydrogenase type 3 (3alpha-HSD3): The V54L mutation restricting the steroid alternative binding and enhancing the 20alpha-HSD activity (2014), J. Steroid Biochem. Mol. Biol., 141, 135-143.
[Zhang 2016] Zhang, B.; Hu, X.; Wang, X.; Theriault, J.; Zhu, D.; Shang, P.; Labrie, F.; Lin, S. Human 3alpha-hydroxysteroid dehydrogenase type 3: structural clues of 5alpha-DHT reverse binding and enzyme down-regulation decreasing MCF7 cell growth (2016), Biochem. J., 473, 1037-1046.
[Yang 2015] Yang, H.; Fang, Y.; Wang, Z.; Zhang, L. One step affinity recovery of 3alpha-hydroxysteroid dehydrogenase from cloned Escherichia coli (2015), J. Chromatogr. B, 991, 79-84.
[Yunes 2015] Yunes, R.; Casas, S.; Gaglio, E.; Cabrera, R. Progesterone exerts a neuromodulatory effect on turning behavior of hemiparkinsonian male rats: expression of 3alpha-hydroxysteroid oxidoreductase and allopregnanolone as suggestive of GABA A receptors involvement (2015), Parkinsons Dis., 2015, 431690.
[Hwang 2013] Hwang, C.C.; Chang, Y.H.; Lee, H.J.; Wang, T.P.; Su, Y.M.; Chen, H.W.; Liang, P.H. The catalytic roles of P185 and T188 and substrate-binding loop flexibility in 3alpha-hydroxysteroid dehydrogenase/carbonyl reductase from Comamonas testosteroni (2013), PLoS ONE, 8, e63594.
[Chen 2015] Chen, J.; Gao, X.; Hong, L.; Ma, L.; Li, Y. Expression, purification and functional characterization of a novel 3alpha-hydroxysteroid dehydrogenase from Pseudomonas aeruginosa (2015), Protein Expr. Purif., 115, 102-108.
[Shiota 2018] Shiota, A.; Inaba, S.; Oda, M. Effects of active site residues of 3alpha-hydroxysteroid dehydrogenase from Pseudomonas sp. b-0831 on its catalysis and cofactor binding (2018), Biosci. Biotechnol. Biochem., 82, 1702-1707 .
[Hwang 2017] Hwang, C.C.; Chang, P.R.; Wang, T.P. Contribution of remote substrate binding energy to the enzymatic rate acceleration for 3alpha-hydroxysteroid dehydrogenase/carbonyl reductase (2017), Chem. Biol. Interact., 276, 133-140 .
[Hwang 2019] Hwang, C.C.; Chang, P.R.; Hsieh, C.L.; Chou, Y.H.; Wang, T.P. Thermodynamic analysis of remote substrate binding energy in 3alpha-hydroxysteroid dehydrogenase/carbonyl reductase catalysis (2019), Chem. Biol. Interact., 302, 183-189 .